Organism: Homo sapiens
Source: UniProt keyword, keyword

Members (4):
1. CHI3L2, CHIA, CHIT1, FIBCD1

Category: Chitin-binding